Regulon: LexA regulon
Species: Clostridium perfringens ATCC 13124
Database: RegPrecise 3
Biological process: SOS response
Effector: DNA damage
Regulator family: LexA
Regulator locus tag: CPF_1364
Regulog: LexA - Clostridia-1
Regulator type: Transcription factor
Regulation mode: repressor
Size: 5 genes in 4 operons
Method: comparative genomics reconstruction; positions are relative to the first gene's start codon

Regulated operons:
- lexA. Site: GAGAACATAAGTTTGC at -71 (score 4.6). Genes: lexA (CPF_1364): SOS-response repressor and protease LexA (EC 3.4.21.88).
- Cbei_0030. Site: GCGAACATATGTTTTA at -131 (score 5.1). Genes: Cbei_0030 (CPF_2895): hypothetical protein.
- recA. Site: TAGAACTTATGTTCGG at -35 (score 5). Genes: recA (CPF_1927): Recombination protein A.
- PF06114-CPF_1608. Site: AAGAACATATGTTCGA at -76 (score 5.5). Genes: PF06114 (CPF_1607): Protein of unknown function DUF955; CPF_1608: putative resolvase.
